Automatic matches of the figure's words to Homo sapiens gene names (unchecked): TARBP2, TLR3, IFNG, TLR2, TLR4, TIRAP, TYK2, TRAF6, TAB2, TRAF2, TRAF3, CAT, NFKBIB, IRF3, JUN, IRF1, ATF2

Paper: PMC7697769
Pathway figure: Gene Expression Signatures in AML-12 Hepatocyte Cells upon Dengue virus Infection and Acetaminophen Treatment
